Pathway: dUMP biosynthesis
Organism: Azoarcus olearius

Class: Pyrimidine metabolism

Sub-pathway: dUMP from dCTP (dUTP route)
Step 1 of 2: dCTP deaminase, gene dcd (azo3200), UniProt A1KAG0, EC 3.5.4.13
  dCTP + H2O + H(+) = dUTP + NH4(+) [RHEA:22680]
  Function: Catalyzes the deamination of dCTP to dUTP.
  Evidence for the pathway: by sequence model
Step 2 of 2: Deoxyuridine 5'-triphosphate nucleotidohydrolase, gene dut (azo1139), UniProt A1K4K1, EC 3.6.1.23
  dUTP + H2O = dUMP + diphosphate + H(+) [RHEA:10248]
  Cofactors: Mg(2+)
  Evidence for the pathway: by sequence model
